Type: small molecule
Organism: Homo sapiens

Curated causal relations that act on it:
- GALM (Galactose mutarotase) up-regulates the quantity of [this small molecule] by chemical modification.
  Evidence (PMID 12753898; Homo sapiens): Aldose 1-epimerase or mutarotase (EC 5.1.3.3) is a key enzyme of carbohydrate metabolism catalysing the interconversion of the alpha- and beta-anomers of hexose sugars such as glucose and galactose.
- beta-D-galactose (small molecule) up-regulates the activity of [this small molecule] as its precursor.
  Evidence (PMID 12753898; Homo sapiens): Aldose 1-epimerase or mutarotase (EC 5.1.3.3) is a key enzyme of carbohydrate metabolism catalysing the interconversion of the alpha- and beta-anomers of hexose sugars such as glucose and galactose.
- AKR1B1 (Aldo-keto reductase family 1 member B1) down-regulates the quantity of [this small molecule] by chemical modification.
  Evidence (PMID 7851421; Homo sapiens): Based on studies in mouse, ADKR1B1 catalyzes the conversion of [this small molecule] (a-Gal) to galactitol
- GALK1 (Galactokinase) down-regulates the quantity of [this small molecule] by chemical modification.
  Evidence (PMID 12694189; Homo sapiens): Galactokinase (EC 2.7.1.6) catalyzes the first committed step in the catabolism of galactose. The sugar is phosphorylated at position 1 at the expense of ATP.

Regulated entity: alpha-D-galactose
Identifier: CHEBI:28061